SynGO synapse annotation of Kctd12
Organism: Mus musculus
Type: Gene Ontology causal activity model
Rationale: - K+-channel tetramerization domain-containing proteins (KCTDs) are auxiliary GABAB receptor (GBR) subunits. - Experiments were performed at the synaptic connection from medial habenula (MHb) to interpeduncular nucleus (IPN). -Using pre-embedding immunogold labeling, imaged with TEM, KCTD12 showed "particles for KCTD12 were found mostly on the postsynaptic side of asymmetrical synapses and only few synapses exhibited presynaptic KCTD12 labeling along synaptic and extrasynaptic membrane (Figure 3D, Figure 3 - figure supplement 2)" - Figure 2B: immunolabeling of WT and KCTD12 KO mice shows antibody specificity. Experimental description: Wild-type C57BL/6J mice(Jax, Bar Harbor, ME; #000664) purchased from Jackson Laboratory. BTB/POZ domain-containing protein KCTD12. Antibody: rabbit anti-KCTD12 (1 ug/ul, 1 O/N, Bettler lab, Univ. Basel)

Annotated activities:
1. activity of Kctd12 [electron microscopy, immunodetection assay: PMID 33913808]
   occurs in: postsynaptic membrane [PMID 33913808]

Gene products: Kctd12